One subsystem of iHN637, a genome-scale metabolic model of Clostridium ljungdahlii DSM 13528: 1 reaction and 6 genes.

reaction | equation | compartment | EC | gene rule | PMID
Carbamate kinase | ATP + CO2 + Ammonium <-> ADP + Carbamoyl phosphate + 2 H+ | cytosol | 2.7.2.2 | CLJU_RS13830 or CLJU_RS20965 or CLJU_RS04585 or CLJU_RS07500 or CLJU_RS11590 or CLJU_RS11705 | -

Genes: CLJU_RS13830, CLJU_RS20965, CLJU_RS04585, CLJU_RS07500, CLJU_RS11590, CLJU_RS11705

Subsystem: Nitrogen Metabolism